Organism: Escherichia coli K-12 MG1655
General function: oxidation-reduction process
Specific function: Required for anaerobic carnitine reduction. May bring reductant to CaiA.

Gene Ontology
Function: carnitine metabolic process; electron carrier activity; flavin adenine dinucleotide binding; oxidation-reduction process

Protein: Protein FixB (fixB, b0042, UniProt P31574)